Mir22 (MGI:MGI:2676896)
Organism: Mus musculus
Type: Gene Ontology causal activity model

Annotated activities:
- Mir22 acts causally upstream of or within cellular response to phenylalanine [PMID 26822703]
- Mir22 acts causally upstream of or within long-term synaptic potentiation [PMID 25858512]
- Mir22 acts causally upstream of or within ossification [PMID 25751060]
- Mir22 acts causally upstream of or within cellular response to amino acid stimulus (occurs in liver) [PMID 20548288]
- Mir22 acts causally upstream of or within sensory perception of sound [PMID 23646144]